an N-acylsphinganine + a 1,2-diacyl-sn-glycero-3-phosphocholine = an N-acylsphinganine-1-phosphocholine + a 1,2-diacyl-sn-glycerol
Rhea reaction RHEA:44620

Left side:
- an N-acylsphinganine [N-acylsphinganine]: CHEBI:31488; formula C19H38NO3R, charge 0; SMILES [1*]C(=O)N[C@@H](CO)[C@H](O)CCCCCCCCCCCCCCC
- a 1,2-diacyl-sn-glycero-3-phosphocholine [1,2-diacyl-sn-glycero-3-phosphocholine]: CHEBI:57643; formula C10H18NO8PR2, charge 0; SMILES [1*]C(=O)OC[C@H](COP(=O)([O-])OCC[N+](C)(C)C)OC([2*])=O
Right side:
- an N-acylsphinganine-1-phosphocholine [N-acylsphinganine-1-phosphocholine]: CHEBI:67090; formula C24H50N2O6PR, charge 0; SMILES *C(=O)N[C@@H](COP(=O)([O-])OCC[N+](C)(C)C)[C@H](O)CCCCCCCCCCCCCCC
- a 1,2-diacyl-sn-glycerol [1,2-diacyl-sn-glycerol]: CHEBI:17815; formula C5H6O5R2, charge 0; SMILES [1*]C(=O)OC[C@H](CO)OC([2*])=O
Reaction SMILES (left to right): [1*]C(=O)N[C@@H](CO)[C@H](O)CCCCCCCCCCCCCCC.[1*]C(=O)OC[C@]([H])(COP(=O)([O-])OCC[N+](C)(C)C)OC([2*])=O>>*C(=O)N[C@@H](COP(=O)([O-])OCC[N+](C)(C)C)[C@H](O)CCCCCCCCCCCCCCC.[1*]C(=O)OC[C@H](CO)OC([2*])=O
Status: approved, chemically balanced.
Specific form of: an N-acyl-sphingoid base + a 1,2-diacyl-sn-glycero-3-phosphocholine = an N-(acyl)-sphingosylphosphocholine + a 1,2-diacyl-sn-glycerol (RHEA:81451)
General form of 1 reaction(s):
- N-hexadecanoylsphinganine + a 1,2-diacyl-sn-glycero-3-phosphocholine = N-hexadecanoyl-sphinganine-1-phosphocholine + a 1,2-diacyl-sn-glycerol (RHEA:41796)

Enzymes curated in Swiss-Prot (8 proteins, 5 organisms):
- Homo sapiens (Human): SGMS1, Phosphatidylcholine:ceramide cholinephosphotransferase 1 (Q86VZ5; physiological direction left-to-right and right-to-left; experimental; PMID:19454763, PMID:14685263); SGMS2, Phosphatidylcholine:ceramide cholinephosphotransferase 2 (Q8NHU3; physiological direction left-to-right and right-to-left; experimental; PMID:19454763, PMID:14685263)
- Macaca fascicularis (Crab-eating macaque) (Cynomolgus monkey): SGMS2, Phosphatidylcholine:ceramide cholinephosphotransferase 2 (Q4R763; physiological direction left-to-right and right-to-left; by similarity)
- Mus musculus (Mouse): Sgms2, Phosphatidylcholine:ceramide cholinephosphotransferase 2 (Q9D4B1; physiological direction left-to-right and right-to-left; by similarity)
- Rattus norvegicus (Rat): Sgms2, Phosphatidylcholine:ceramide cholinephosphotransferase 2 (Q4JM44; physiological direction left-to-right and right-to-left; by similarity)
- Trypanosoma brucei brucei: SLS1, Phosphatidylinositol:ceramide inositolphosphotransferase (B3A0L9; physiological direction left-to-right; curator inference; PMID:19545591); SLS3, Phosphatidylcholine:ceramide cholinephosphotransferase 3 (B3A0M1; physiological direction left-to-right; curator inference; PMID:20457606); SLS4, Phosphatidylcholine:ceramide cholinephosphotransferase 4 (B3A0M2; physiological direction left-to-right; curator inference; PMID:18699867)

Literature: PMID:18699867, PMID:19454763
